Organism: multiple species (generic pathway)

Steps (the source gives no order; links and order are inferred where one step's product is used by another):

Step 1. Dissociation
proopiomelanocortin [Golgi apparatus] → ACTH [synaptic vesicle] + beta-Endorphin [synaptic vesicle] + alpha-MSH [synaptic vesicle]
Where:
  proopiomelanocortin: family of Homo sapiens POMC; Bos taurus POMC; Danio rerio pomca, pomcb; Monodelphis domestica POMC; Mus musculus Pomc; Pan troglodytes POMC; Rattus norvegicus Pomc
  ACTH: family of Homo sapiens POMC; Bos taurus POMC; Monodelphis domestica POMC; Mus musculus Pomc; Pan troglodytes POMC; Rattus norvegicus Pomc
  beta-Endorphin: family of Homo sapiens POMC; Bos taurus POMC; Danio rerio pomca, pomcb; Monodelphis domestica POMC; Mus musculus Pomc; Pan troglodytes POMC; Rattus norvegicus Pomc
Next: step 2, step 9, step 10

Step 2. Transport
beta-Endorphin [synaptic vesicle] → beta-Endorphin
Activated by: SNARE COMPLEX [synaptic vesicle]
Where:
  SNARE COMPLEX: family of Homo sapiens SNAP25, SNAP23, VAMP8, SNAP29, STX3, VAMP2, VAMP1, VAMP3; Anopheles gambiae 1281784; Arabidopsis thaliana SNAP30, SNAP33, SNAP29; Aspergillus nidulans FGSC A4 ANIA_08769; Bos taurus VAMP2, VAMP1, VAMP3, VAMP8, SNAP25; Caenorhabditis briggsae A0AAE9JL12; Caenorhabditis elegans snap-29, snb-1, aex-4, ric-4; Canis lupus familiaris VAMP8; Danio rerio snap25b, vamp2, stx3b, snap25a, vamp8; Drosophila melanogaster Snap25, nSyb, Syb, Snap29, Snap24; Gallus gallus SNAP25; Macaca mulatta SNAP25, SNAP29, STX3, VAMP2, VAMP8, SNAP23; Monodelphis domestica SNAP25, STX3, F6XYX9; Mus musculus Vamp1, Vamp8, Vamp3, Snap29, Vamp2, Stx3, Snap25, Snap23; Ornithorhynchus anatinus SNAP25; Pan troglodytes SNAP25, STX3, SNAP29, VAMP3, SNAP23, VAMP2; Rattus norvegicus Vamp2, Snap29, Vamp3, Stx3, Vamp8, Vamp1; Saccharomyces cerevisiae S288C SNC2, SNC1; Schizosaccharomyces pombe 972h- syb1; Strongylocentrotus purpuratus GeneID_373401
Next: step 3

Step 3. Heterodimer association
beta-Endorphin + Complex (GDP/G-protein/ Sigma, Mu, Kappa) [cytosol] → Complex (GDP/G-protein/ Mu or Kappa/beta-Endorphin) [cytosol]
Where:
  Complex (GDP/G-protein/ Sigma, Mu, Kappa) = complex of Mu or Delta receptor {active}, GDP, G-protein
  Mu or Delta receptor: family of Homo sapiens OPRD1; Bos taurus OPRM1; Monodelphis domestica OPRM1; Mus musculus Oprm1, Oprd1; Pan troglodytes OPRD1; Rattus norvegicus Oprd1, Oprm1
  G-protein: family of Homo sapiens GNG4, GNB1, GNB2, GNG3, GNAI2, GNG12, GNAI1, GNG5, GNAI3, GNG8, GNB5, GNG7, GNG2, GNAO1, GNB4, GNB3, GNGT2, GNG10; Anopheles gambiae 1276572, 1281667, AGAP005911, AGAP005773, 1276580, AGAP005912; Arabidopsis thaliana GB1; Aspergillus nidulans FGSC A4 sfaD; Bos taurus GNG10, GNB3, GNG8, GNG3, GNG2, GNB4, GNG5, GNG7, GNB1, GNG12, GNGT2, GNG4, GNAI1, GNB2; Branchiostoma floridae LOC118430472, LOC118415195; Caenorhabditis elegans gpb-2, goa-1, gpb-1; Canis lupus familiaris LOC119877015, GNG8, GNG3, GNB4, A0A8I3PWP4, GNAI2, GNB1; Ciona intestinalis gi1; Cryptococcus deneoformans JEC21 CND03830; Danio rerio gng7, gnai2b, gngt2a, gng3, gnb3b, gnai3, gnb1a, gng5, gnb5b, gnb1b, gnai2a, gnaia, gnai1, gnao1b, gnb5a, gnb4a, gnb3a; Dictyostelium discoideum gpbA; Dictyostelium purpureum DICPUDRAFT_93216; Drosophila melanogaster Galphao, Gbeta13F, Gbeta76C, Galphai, Gbeta5; Gallus gallus GNG5, GNB4, GNB1, GNAI1, RCJMB04_22c19; Ixodes scapularis Gbeta13F; Macaca mulatta GNG4, GNG2, GNAO1, GNAI2, GNAI3, GNB4, GNG12, GNB5, GNB1, GNB3, GNG5, GNG7; Monodelphis domestica GNG3, GNG12, GNB1, GNG10, A0A5F8GE23, GNG4, GNB3, GNAI1, GNB4, GNG8; Mus musculus Gnb4, Gnb1, Gnb5, Gnb2, Gng8, Gng4, Gnai3, Gng7, Gnai1, Gng10, Gng5, Gng2, Gngt2, Gnb3, Gnai2, Gnao1, Gng12, Gng3; Neurospora crassa OR74A gnb-1; Ornithorhynchus anatinus GNB4, GNAI1, GNG5, GNG4, GNG7, GNG2, GNB1; Pan troglodytes GNB4, GNB5, GNB2, GNG12, GNB3, GNG10, GNAI3, GNAI2, GNG5, GNAO1, GNG4, GNG3; Rattus norvegicus Gnai2, Gng8, Gnb1, Gnao1, Gnai3, Gng3, Gng7, Gnb2, Gng12, Gng5, Gnb3; Saccharomyces cerevisiae S288C STE4; Schizosaccharomyces pombe 972h- git5; Sclerotinia sclerotiorum 1980 UF-70 SS1G_03482; Xenopus tropicalis gng7, gng2, gng3, gnai3
  Complex (GDP/G-protein/ Mu or Kappa/beta-Endorphin) = complex of G-protein, beta-Endorphin, GDP, Mu or Delta receptor
Next: step 4

Step 4. Dissociation
Complex (GDP/G-protein/ Mu or Kappa/beta-Endorphin) + GTP → Complex (Mu or Kappa/beta-Endorphin) + GDP + Complex (GTP/G-protein) {active}
Location: cytosol
Where:
  Complex (Mu or Kappa/beta-Endorphin) = complex of Mu or Delta receptor, beta-Endorphin
  Complex (GTP/G-protein) {active} = complex of GTP, G-protein
Next: step 7, step 5

Step 5. State transition
AC → AC {active}
Location: cytosol
Negative regulators: Complex (GTP/G-protein) {active}
Where:
  AC: family of Homo sapiens ADCY2, ADCY7; Bos taurus ADCY2, ADCY7; Macaca mulatta ADCY2, ADCY7; Monodelphis domestica ADCY2; Mus musculus Adcy2, Adcy7; Ornithorhynchus anatinus ADCY2; Pan troglodytes ADCY7; Rattus norvegicus Adcy2, Adcy7
Next: step 6

Step 6. State transition
ATP → cAMP
Location: cytosol
Enzyme or catalyst: AC {active}
Next: Anaelgesia

Step 7. State transition
K+ channel → K+ channel {active}
Location: cytosol
Regulated by: Complex (GTP/G-protein) {active}
Next: step 8, Anaelgesia, hyperpolarization

Step 8. Transport
K+ [cytosol] → K+
Activated by: K+ channel {active} [cytosol]

Step 9. Transport
alpha-MSH [synaptic vesicle] → alpha-MSH
Activated by: SNARE COMPLEX [synaptic vesicle]
Next: stress response

Step 10. Transport
ACTH [synaptic vesicle] → ACTH
Activated by: SNARE COMPLEX [synaptic vesicle]
Next: stress response

Participating genes (30): ADCY2, ADCY7, GNAI1, GNAI2, GNAI3, GNAO1, GNB1, GNB2, GNB3, GNB4, GNB5, GNG10, GNG12, GNG2, GNG3, GNG4, GNG5, GNG7, GNG8, GNGT2, OPRD1, POMC, SNAP23, SNAP25, SNAP29, STX3, VAMP1, VAMP2, VAMP3, VAMP8

Name of the pathway: Opioid proopiomelanocortin pathway
PANTHER Pathway P05917

Outcomes:
- Anaelgesia: activated by: cAMP
- Anaelgesia: activated by: K+ channel {active}
- hyperpolarization: activated by: K+ channel {active}
- stress response: activated by: ACTH
- stress response: activated by: alpha-MSH

No pathway definition